# CzrA regulon

Organism: Bacillus pumilus SAFR-032
Source: RegPrecise 3
Regulator type: Transcription factor
Regulation mode: repressor
Size: 1 genes in 1 operons
Method: comparative genomics reconstruction; positions are relative to the first gene's start codon

Regulated operons:
- cadA. Site: TATATGAATATATGCTCATATA at -87 (score 7.3). Genes: cadA (BPUM_3010): Cadmium-transporting ATPase (EC 3.6.3.3).

Biological process: Zinc resistance; Nickel resistance; Copper resistance; Cobalt resistance; Cadmium resistance
Effector: Zinc ion, (Zn2+); Silver ion, (Ag+); Nickel ion, (Ni2+); Copper ion, (Cu2+); Cobalt ion, (Co2+); Cadmium, ion (Cd2+)
Regulator family: ArsR
Regulator locus tag: BPUM_1843
Regulog: CzrA - Bacillales
